S-Substituted-L-Cysteines (cpd28141) in ModelSEED biochemistry

formula C3H6NO2RS, charge 0; SMILES *SC[C@H]([NH3+])C(=O)[O-]

Synonyms: a cysteine-S-conjugate; an L-cysteine conjugate; an L-cysteine-S-conjugate; an S-substituted-L-cysteine

MetaCyc S-Substituted-L-Cysteines

Formed in:
- H2O + S-Substituted-Glutamyl-Cysteine <=> L-Glutamate + S-Substituted-L-Cysteines (rxn22977, EC 3.4.13.-, 3.4.13.M2)
- H2O + CPD-6262 <=> Glycine + S-Substituted-L-Cysteines (rxn24184, EC 3.4.11.2)
- H2O + Mercapturic acid <=> Acetate + S-Substituted-L-Cysteines (rxn41249, EC 3.5.1.114)
Consumed in:
- Acetyl-CoA + S-Substituted-L-Cysteines <=> CoA + H+ + S-Substituted-N-Acetyl-L-Cysteines (rxn17484, EC 2.3.1.80)
- H2O + S-Substituted-L-Cysteines <=> NH3 + Pyruvate + Thiols (rxn19349, EC 4.4.1.13)
- Malonyl-CoA + S-Substituted-L-Cysteines <=> CoA + H+ + N-Malonyl-L-Cysteine-S-Conjugate (rxn22978, EC 2.3.1.-)
- Acetyl-CoA + S-Substituted-L-Cysteines <=> CoA + H+ + Mercapturic acid (rxn44299)
- S-Substituted-L-Cysteines <=> Dehydroalanine + Thiols (rxn47189)